(Gal)1 (Glc)1 (LAra)1
KEGG glycan G08188

[Properties]
- Mass: 474.4
- Composition: (Gal)1 (Glc)1 (LAra)1

[Cross-references]
- CCSD
- GlyTouCan: G83130UL
- JCGGDB: JCGG-STR013792
